microRNA: hsa-miR-4682
Species: Mus musculus
Database: miRTarBase
Content: experimentally tested microRNA to target interactions; genes are those of the organism named

Weak evidence from HITS-CLIP聽, PMID 24038734 (1):
- Slfn5 (schlafen 5)
